Organism: Edwardsiella tarda EIB202
Source: RegPrecise 3
Regulator type: RNA regulatory element
Size: 4 genes in 1 operons
Method: comparative genomics reconstruction; positions are relative to the first gene's start codon

Regulated operons:
- moaA-moaC-moaD-moaE. Element: GGGTATTTTTGAACT... at -134 (score 76.2). Genes: moaA (ETAE_2347): Molybdenum cofactor biosynthesis protein MoaA; moaC (ETAE_2346): Molybdenum cofactor biosynthesis protein MoaC; moaD (ETAE_2345): Molybdopterin synthase small subunit; moaE (ETAE_2344): Molybdopterin synthase catalytic subunit.

Regulon: MOCO_RNA_motif regulon
Biological process: Molybdopterin biosynthesis
Effector: Molybdenum
Regulator family: RF01055
Regulog: MOCO_RNA_motif - Enterobacteriales
